a (2E,8S)-8-methyldec-2-enoyl-[acp] (cpd48549) in ModelSEED biochemistry

formula C25H44N3O9PR2S, charge 0; SMILES *[NH2+][C@@H](COP(=O)([O-])OCC(C)(C)[C@@H](O)C(=O)NCCC(=O)NCCSC(=O)/C=C/CCCC[C@@H](C)CC)C(*)=O

MetaCyc 8-Methyl-Dec-2-enoyl-ACPs

Formed in:
- a (3R,8S)-3-hydroxy-8-methyldecanoyl-[acp] <=> H2O + a (2E,8S)-8-methyldec-2-enoyl-[acp] (rxn57968)
- NADP + an (8S)-8-methyldecanoyl-[acyl-carrier protein] <=> NADPH + H+ + a (2E,8S)-8-methyldec-2-enoyl-[acp] (rxn58248)
- NAD + an (8S)-8-methyldecanoyl-[acyl-carrier protein] <=> NADH + H+ + a (2E,8S)-8-methyldec-2-enoyl-[acp] (rxn58252)